Dihydrolipolprotein (cpd12225) in ModelSEED biochemistry

formula C8H16NORS2, charge 0, mass 80.0; SMILES *NC(=O)CCCCC(S)CCS

Synonyms: Dihydrolipoylprotein; [H Protein]-dihydrolipoyllysine; [Protein]-dihydrolipoyllysine

KEGG C02972; BiGG dhlpro

Formed in:
- Tetrahydrofolate + S-Aminomethyldihydrolipoylprotein <=> NH3 + 5-10-Methylenetetrahydrofolate + Dihydrolipolprotein (rxn06600, EC 2.1.2.10)
Consumed in:
- NAD + Dihydrolipolprotein <=> NADH + H+ + Lipoylprotein (rxn06493, EC 1.8.1.4)